Category: TRAFAC class OBG-HflX-like GTPase superfamily, OBG GTPase
Organism: Homo sapiens
Source: UniProt family, family

Members (6):
1. DRG1, DRG2, GTPBP10, GTPBP4, MTG2, OLA1